Regulon: T-box(Leu) regulon
Species: Paenibacillus sp. JDR-2
Database: RegPrecise 3
Biological process: Amino acid metabolism
Effector: Leu-tRNA
Regulator family: RF00230
Regulog: T-box(Leu) - Bacillales
Regulator type: RNA regulatory element
Size: 7 genes in 4 operons
Method: comparative genomics reconstruction; positions are relative to the first gene's start codon

Regulated operons:
- ilvB-ilvH-ilvC-leuA. Element: TATCGGCAATGATGA... at -353 (score 84.6). Genes: ilvB (Pjdr2_1302): Acetolactate synthase large subunit (EC 2.2.1.6); ilvH (Pjdr2_1303): Acetolactate synthase small subunit (EC 2.2.1.6); ilvC (Pjdr2_1304): Ketol-acid reductoisomerase (EC 1.1.1.86); leuA (Pjdr2_1305): 2-isopropylmalate synthase (EC 2.3.3.13).
- leuA. Element: ATTGAACGAACAGGC... at -364 (score 56.2). Genes: leuA (Pjdr2_1026): 2-isopropylmalate synthase (EC 2.3.3.13).
- ilvB. Element: AAAAGAAGCGTGGAA... at -332 (score 87.7). Genes: ilvB (Pjdr2_4086): Acetolactate synthase large subunit (EC 2.2.1.6).
- leuS. Element: TAATGGCGTTGAAGA... at -287 (score 119.8). Genes: leuS (Pjdr2_2189): Leucyl-tRNA synthetase (EC 6.1.1.4).
